# RbsR2 regulon

Organism: Streptococcus uberis 0140J
Source: RegPrecise 3
Regulator type: Transcription factor
Regulation mode: repressor
Size: 6 genes in 1 operons
Method: comparative genomics reconstruction; positions are relative to the first gene's start codon

Regulated operons:
Operon rbsR2-rbsK-rbsD-rbsA-rbsC-rbsB
  Site: TAAAGAAAACGGTTACAATA at -47 (score 6.7)
  rbsR2 (SUB1312): Transcriptional repressor of ribose utilization RbsR2, LacI family
  rbsK (SUB1311): Ribokinase (EC 2.7.1.15)
  rbsD (SUB1310): D-ribose pyranase (D-ribose mutarotase) (EC 5.5.1.n1)
  rbsA (SUB1309): Ribose ABC transport system, ATP-binding protein RbsA (TC 3.A.1.2.1)
  rbsC (SUB1308): Ribose ABC transport system, permease protein RbsC (TC 3.A.1.2.1)
  rbsB (SUB1307): Ribose ABC transport system, periplasmic ribose-binding protein RbsB (TC 3.A.1.2.1)

Biological process: Ribose utilization
Effector: Ribose
Regulator family: LacI
Regulator locus tag: SUB1312
Regulog: RbsR2 - Streptococcaceae
